Iron-sulfur cluster insertion protein ErpA (erpA, b0156, UniProt P0ACC3)

Organism: Escherichia coli K-12 MG1655
General function: protein maturation
Specific function: Probably involved in the insertion of Fe-S clusters into apoproteins in vivo including IspG and/or IspH. Essential for growth under aerobic conditions and for anaerobic respiration but not for fermentation. In vitro it binds Fe-S clusters and transfers them to apo-IspG, which is involved in quinone biosynthesis among many other cell components. Experiments indicate that it is probably also involved in the insertion of other Fe-S clusters than IspG/IspH.

Gene Ontology:
Function: 2 iron, 2 sulfur cluster binding; 4 iron, 4 sulfur cluster binding; aerobic respiration; anaerobic respiration; iron ion binding; iron-sulfur cluster assembly; protein maturation; structural molecule activity